Reaction: NAD(P) (MNXM137) + D-gluconate (MNXM341) = NAD(P)H (MNXM162231) + 5-dehydro-D-gluconate (MNXM963)
Not balanced or not checked.
Compounds:
- NAD(P) (MNXM137; metacycM:NAD-P-OR-NOP), C21H25N7O14P2*, charge -1, SMILES [*]O[C@@H]1[C@H](O)[C@@H](COP(=O)([O-])OP(=O)([O-])OC[C@H]2O[C@@H]([N+]3=CC=CC(C(N)=O)=C3)[C@H](O)[C@@H]2O)O[C@H]1N1C=NC2=C(N)N=CN=C21
- D-gluconate (MNXM341; chebi:18391), C6H11O7, charge -1, SMILES O=C([O-])[C@H](O)[C@@H](O)[C@H](O)[C@H](O)CO
- NAD(P)H (MNXM162231; metacycM:NADH-P-OR-NOP), C21H26N7O14P2*, charge -2, SMILES [*]O[C@@H]1[C@H](O)[C@@H](COP(=O)([O-])OP(=O)([O-])OC[C@H]2O[C@@H](N3C=CCC(C(N)=O)=C3)[C@H](O)[C@@H]2O)O[C@H]1N1C=NC2=C1N=CN=C2N
- 5-dehydro-D-gluconate (MNXM963; chebi:58143), C6H9O7, charge -1, SMILES O=C(CO)[C@@H](O)[C@H](O)[C@@H](O)C(=O)[O-]

The same reaction in each source database:
- MetaCyc: D-gluconate + NAD(P)+ <=> 5-dehydro-D-gluconate + NAD(P)H + H+
- ModelSEED: GLCN + NAD-P-OR-NOP = H+ + 5-Dehydrogluconate + NADH-P-OR-NOP

Names: 5-keto-D-gluconate 5-reductase; 5-keto-D-gluconate reductase; 5-ketogluconate 5-reductase; 5-ketogluconate reductase; D-gluconate:NAD(P)+ 5-oxidoreductase; GLUCONATE-5-DEHYDROGENASE-RXN.c; gluconate 5-dehydrogenase
EC numbers: 1.1.1.69 (gluconate 5-dehydrogenase)
Source identifiers: MetaCyc GLUCONATE-5-DEHYDROGENASE-RXN, ModelSEED rxn19797
MetaNetX MNXR115916
